Pathway: L-lysine biosynthesis via DAP pathway
Organism: Leuconostoc citreum (strain KM20)

Class: Amino-acid biosynthesis

Sub-pathway: (S)-tetrahydrodipicolinate from L-aspartate
Step 3 of 4: 4-hydroxy-tetrahydrodipicolinate synthase, gene dapA (LCK_01153), UniProt B1MZM8, EC 4.3.3.7
  L-aspartate 4-semialdehyde + pyruvate = (2S,4S)-4-hydroxy-2,3,4,5-tetrahydrodipicolinate + H2O + H(+) [RHEA:34171]
  Location: Cytoplasm
  Evidence for the pathway: by sequence model

Sub-pathway: LL-2,6-diaminopimelate from (S)-tetrahydrodipicolinate (acetylase route)
Step 1 of 3: 2,3,4,5-tetrahydropyridine-2,6-dicarboxylate N-acetyltransferase, gene dapH (LCK_01155), UniProt B1MZN0, EC 2.3.1.89
  (S)-2,3,4,5-tetrahydrodipicolinate + acetyl-CoA + H2O = L-2-acetamido-6-oxoheptanedioate + CoA [RHEA:13085]
  Function: Catalyzes the transfer of an acetyl group from acetyl-CoA to tetrahydrodipicolinate.
  Evidence for the pathway: by sequence model
Step 3 of 3: N-acetyldiaminopimelate deacetylase, gene LCK_01154, UniProt B1MZM9, EC 3.5.1.47
  N-acetyl-(2S,6S)-2,6-diaminopimelate + H2O = (2S,6S)-2,6-diaminopimelate + acetate [RHEA:20405]
  Evidence for the pathway: by sequence model
